Selenocysteinyl-tRNA(Sec) biosynthesis in Caldicellulosiruptor saccharolyticus (strain ATCC 43494 / DSM 8903 / Tp8T 6331)

Class: Aminoacyl-tRNA biosynthesis

Sub-pathway: L-seryl-tRNA(Sec) from L-serine and tRNA(Sec)
Step 1 of 1: Serine--tRNA ligase, gene serS (Csac_1456), UniProt A4XJH1, EC 6.1.1.11
  tRNA(Ser) + L-serine + ATP = L-seryl-tRNA(Ser) + AMP + diphosphate + H(+) [RHEA:12292]
  tRNA(Sec) + L-serine + ATP = L-seryl-tRNA(Sec) + AMP + diphosphate + H(+) [RHEA:42580]
  Location: Cytoplasm
  Evidence for the pathway: by sequence model
